AOC3, allene oxide cyclase 3 (Arabidopsis thaliana)

Lipid-related gene in the LIPID MAPS Proteome Database (LMP009815). Gene ID 822169. UniProt Q9LS01.

Synonyms: allene oxide cyclase 3; AOC3
Summary: Encodes allene oxide cyclase, one of the enzymes involved in jasmonic acid biosynthesis. One of four genes in Arabidopsis that encode this enzyme. mRNA expression is upregulated in senescing leaves. Note: Nomenclature for Arabidopsis allene oxide cyclase 3 (AOC3, AT3G25780) gene is based on Stenzel et al. 2003 Plant Molecular Biology 51:895-911. AOC3 (AT3G25780) is also referred to as AOC2 in He et al. 2002 Plant Physiology, 128:876-884.